MNXR183679: purine nucleosidase

Reaction: D-ribose + a purine nucleobase = Purine-Ribonucleosides + H2O
Not balanced or not checked.
EC numbers: 3.2.2.1 (purine nucleosidase)

The same reaction in each source database:
- ModelSEED rxn40808: H2O + Purine-Ribonucleosides = D-Ribose + Purine-Bases
